Pathogenesis-based therapy for inherited disorders of distal cholesterol metabolism
Pathogenesis-based therapies in ichthyoses. Joey E. Lai-Cheong, et al. Dermatol Ther. ;26(1):46-54. PMC4498576, F3

Pathogenesis-based therapy for inherited disorders of distal cholesterol metabolism. The consequence of mutations downstream of the lanosterol pathway will lead an accumulation of toxic metabolites as well as a reduction in cholesterol synthesis. Thus treatment with topical cholesterol or topical proximal enzyme inhibitor such as lovastatin alone will not be sufficient for phenotypic improvement. Thus, combining topical cholesterol and topical proximal enzyme inhibitor will not only prevent the accumulation of toxic metabolite but also provide the cholesterol to the epidermal lipid bilayer and improve the phenotype.

Candidate Homo sapiens genes, from OCR of the figure and alias matching: BCR
